Automatic matches of the figure's words to Homo sapiens gene names (unchecked): SPHK1, CERK, SMS

Caption: Ceramide 1-phosphate production by sphingomyelinase activities. C1P can be generated directly by the action of SMase D acting on SM. This pathway may not exist in mammalian cells. C1P can be indirectly synthesized by the action of C-type sphingomyelinase activities, which generate ceramide, in combination with ceramide kinase (CerK) activity. This is a major pathway for C1P formation in mammalian cells. C1P can also be synthesized from ceramide produced by de novo synthesis, which is another major pathway for synthesis of C1P in mammalian cells. SMase, sphingomyelinase; SphK, sphingosine kinase; CerS, ceramide synthase.
Paper: Sphingomyelinase D/Ceramide 1-Phosphate in Cell Survival and Inflammation. Io-Guané Rivera, et al. Toxins (Basel). 2015 May;7(5):1457-1466. PMC4448157, Figure 1
Pathway figure: Ceramide 1-phosphate production by sphingomyelinase activities
